A pathway curated in 1 organisms.

Members:
- 2-hydroxypropyl-CoM lyase (EC 4.4.1.23), 1 protein: (R)-2-hydroxypropyl-coenzyme M = (R)-1,2-epoxypropane + coenzyme M; (S)-2-hydroxypropyl-coenzyme M = (S)-1,2-epoxypropane + coenzyme M
- 2-oxopropyl-CoM reductase, carboxylating (EC 1.8.1.5), 1 protein: coenzyme M + acetoacetate + NADP(+) = 2-oxopropyl-coenzyme M + CO2 + NADPH
- 2-(R)-hydroxypropyl-CoM dehydrogenase (EC 1.1.1.268), 1 protein: (R)-2-hydroxypropyl-coenzyme M + NAD(+) = 2-oxopropyl-coenzyme M + NADH + H(+)
- 2-(S)-hydroxypropyl-CoM dehydrogenase 1 (EC 1.1.1.269), 1 protein: (S)-2-hydroxypropyl-coenzyme M + NAD(+) = 2-oxopropyl-coenzyme M + NADH + H(+)

Pathway: propylene degradation (alkene metabolism).
